Reaction: 2-Deoxy-D-glucose + an alcohol = a 2-deoxy-alpha-D-glucoside + H2O
Not balanced or not checked.

The same reaction in each source database:
- Rhea: a 2-deoxy-alpha-D-glucoside + H2O = 2-deoxy-D-glucose + an alcohol

Names: 2-deoxyglucosidase
EC numbers: 3.2.1.112 (2-deoxyglucosidase)
Source identifiers: Rhea 15317
MetaNetX MNXR165725
